Obstructive Sleep Apnea Affects Lacrimal Gland Function
Obstructive Sleep Apnea Affects Lacrimal Gland Function. Shaopan Wang, et al. Invest Ophthalmol Vis Sci. 2022 Mar;63(3):3. PMC8899859, F10

A proposed model of the Hifα/Pparα signaling axis induced by OSA (A) and a flow-chart of changes in lacrimal gland function (B). Chronic intermittent hypoxia induces an increase in Hifα expression in lacrimal gland cells. Hifα then translocates into the nucleus, combines with Hifβ, and activates downstream genes. Hif can inhibit Pparα, which leads to an increased intracellular lipid production via the regulation of Fas and a decrease in fatty acid oxidation via the regulation of Cpt1a. Upregulation of Cd36 promotes the uptake of lipid in lacrimal gland. In addition, Hifα can activate the NF-κB signaling pathway, directly or indirectly through Pparα. Activation of the NF-κB signaling pathway, intracellular lipid deposition, and inflammatory cell infiltration contribute to inflammation in the lacrimal gland microenvironment. Lipid accumulation and inflammation could induce ROS production. Inflammation, lipid deposition, ROS, increased lacrimal gland apoptosis, mitochondrial dysfunction, and impaired myoepithelial structure ultimately lead to decreased aqueous tear production.

Candidate Homo sapiens genes, from OCR of the figure and alias matching: HIF1A, PPARA, FAS, CD4, CD36
Candidate Mus musculus genes, from OCR of the figure and alias matching: Hif1a, Ppara, Fas, Cd4, Cd36
